fatty acid β-oxidation I

Organism: Homo sapiens
Source: HumanCyc 17.1

Identifier: FAO-PWY
Pathway class: Fatty Acid Degradation
Evidence: computational, experimental
References: PMID 12535077

Summary:
Aerobic pathway Although enzymes of the pathway handle both short and long chain fatty acids, it is the long chain compounds that induce the enzymes of the pathway. Each turn of the cycle removes two carbon atoms until only two or three remain. When even-numbered fatty acids are broken down, a two-carbon compound remains, acetylCoA. When odd number fatty acids are broken down, a three-carbon residue results, propionylCoA. This is further catabolized by the reactions of proprionate catabolism. Unsaturated fatty acids, with cis double bonds located at odd-numbered carbon atoms, enter the main pathway of saturated fatty acid degradation by converting related metabolites of cis configuration and D stereoisomers, derived from breakdown of unsaturated fatty acids, to the trans- or L isomers of saturated fatty acid breakdown by an isomerase and an epimerase, respectively. When cis double bonds are located at even-numbered carbon atoms, such as linoleic acid (cis,cis(9,12)-octadecadienoic acid), after the fatty acid is degraded to the ten carbon stage an extra step is required to deal with the resulting compound, trans,δ(2)-cis,δ(4)decadienoyl-CoA. The enzyme 2,4-dienoyl-CoA reductase, E.C. 1.3.1.34, converts this to trans,δ(2)decenoyl-CoA which enters the normal cycle at the point of the isomerase.

Steps:
1. coenzyme A + a 2,3,4-saturated fatty acid + ATP => diphosphate + a 2,3,4-saturated fatty acyl CoA + AMP (EC 6.2.1.3; ACYLCOASYN-RXN)
   enzyme: fatty acid-CoA ligase, encoded by ACSL1; evidence: experimental, PMID 10548543. Note: There are several long-chain-fatty-acid--CoA ligases, each with its own fatty acid specificity and tissue distribution. HS07766 is a well-characterized enzyme highly expressed in many tissues that exhibits a relatively broad fatty acid specificity. ACS3 is a different isozyme that preferentially utilizes myristate, arachidonate, and eicosapentaenoate. Although differing in substrate specificity, subcellular localization, and tissue distribution, all isozymes of this family convert free long-chain fatty acids into fatty acyl-CoA esters, and thereby play a key role in lipid biosynthesis and fatty acid degradation. long-chain-fatty-acid--CoA ligase 1 (also known as palmitoyl-CoA ligase), encoded by the HS07766 gene, is highly expressed in liver, heart, skeletal muscle, kidney and erythroid cells, and to a lesser extent in brain, lung, placenta and pancreas. It was shown to use several substrates, including palmitate, oleate and arachidonate [PMID 10548543, 8584017]. See long-chain-fatty-acid-CoA ligase 1 for the rat enzyme.
   enzyme: fatty acid-CoA ligase, encoded by SLC27A2; located in peroxisomal membrane; evidence: experimental, PMID 10198260. Note: This very long-chain acyl-CoA synthetase (VLCS) is a member of the VLCS/FATP protein family [PMID 10471116]. Analysis of the human recombinant enzyme revealed 82.4-82.6% amino acid sequence identity to the rat and mouse VLCS orthologs [PMID 10198260]. The murine ortholog was originally identified as a member of a highly homologous family of mammalian fatty acid transport proteins [PMID 9671728]. Northern blot analysis of multiple human tissues showed that the enzyme is expressed primarily in liver, with lower levels in kidney, placenta and pancreas. Expression was also demonstrated in brain, heart, skin fibroblasts and HepG2 cells using reverse transcription PCR. Its subcellular locations were found to be the endoplasmic reticulum and the peroxisomal membrane facing the matrix [PMID 10198260]. The recombinant human VLCS enzyme expressed in COS-1 cells was shown to activate very long chain, long chain, and branched chain fatty acids. In contrast, rat long-chain acyl-CoA synthetase (Acs1) did not activate very long chain fatty acids [PMID 10198260]. The enzyme was shown to utilize the 3-methyl branched chain fatty acid phytanate, the branched long chain fatty acid pristanate and the long chain fatty acid palmitate. It also utilized the very long chain fatty acid lignocerate [PMID 10198260]. Its use of (25R)-3α,7α,12α-trihydroxy-5β-cholestan-26-oate and (25R)-3α,7α-dihydroxy-5-β-cholestanate suggested a role in de novo bile acid biosynthesis [PMID 11980911].
   enzyme: Long-chain-fatty-acid--CoA ligase ACSBG1, encoded by ACSBG1
   enzyme: Long-chain-fatty-acid--CoA ligase 4, encoded by ACSL4
   enzyme: Long-chain-fatty-acid--CoA ligase 6, encoded by ACSL6
   enzyme: fatty-acid-Coenzyme A ligase, long-chain 6, gene not recorded
   enzyme: Long-chain-fatty-acid--CoA ligase 3, encoded by ACSL3
   enzyme: Long-chain-fatty-acid--CoA ligase 5, encoded by ACSL5
   enzyme: Long-chain-fatty-acid--CoA ligase ACSBG2, encoded by ACSBG2
2. a 2,3,4-saturated fatty acyl CoA + H+ + an oxidized electron-transfer flavoprotein => a reduced electron-transfer flavoprotein + a trans-2-enoyl-CoA (EC 1.3.8.-; ACYLCOADEHYDROG-RXN)
   no enzyme is linked to this step in the database
3. a cis-3-enoyl-CoA => a trans-2-enoyl-CoA (EC 5.3.3.8; ENOYL-COA-DELTA-ISOM-RXN)
   enzyme: Peroxisomal 3,2-trans-enoyl-CoA isomerase, encoded by ECI2; located in peroxisome
   enzyme: 3,2-trans-enoyl CoA isomerase, gene not recorded (protein peroxisomal bifunctional enzyme PBE PBFE)
   enzyme: 3,2-trans-enoyl-CoA isomerase, encoded by EHHADH; located in peroxisome. Note: This activity has been demonstrated for the native rat enzyme [PMID 2303409]. Two multifunctional proteins (MFPs) are involved in the second and third steps of peroxisomal fatty acid β-oxidation. One is MFP-1 the product of gene HS03720, and the other is MFP-2 the product of gene HS05792. Both proteins have reversible 2E-enoyl-CoA (trans-2-enoyl-CoA) hydratase activity and 3-hydroxyacyl-CoA dehydrogenase activity, but the two enzymes differ in stereospecificity. The 2-enoyl-CoA hydratase activity of MFP-1 stereospecifically forms S-hydroxyacyl-CoA intermediates from trans-2-enoyl-CoAs, whereas the 2-enoyl-CoA hydratase activity of MFP-2 stereospecifically forms R-hydroxyacyl-CoA intermediates [PMID 22864515] (see pathway fatty acid β-oxidation VI (peroxisome)). MFP-1 also has an auxiliary activity, 3,2-trans-enoyl-CoA isomerase, that functions in the oxidation of unsaturated fatty acids [PMID 2303409] (see pathway fatty acid β-oxidation III (unsaturated, odd number)). MFP-2 has a role in the metabolism of α-methyl branched fatty acids such as pristanate and bile acid intermediates (reviewed in [PMID 20558530]). The crystal structure of the full-length rat enzyme has been determined at 2.8 Å resolution. It was shown to contain two active sites for its three catalytic activities. The N-terminal portion contains the active site for the hydratase and isomerase activities, and the C-terminal portion has the active site for the (3S)-hydroxyacyl-CoA dehydrogenase activity. The protein contains five domains designated A-E, with a flexible hinge near the end of the A domain. The two active sites are separated by a tunnel which may function in substrate channeling [PMID 20463028]. The structure of the dehydrogenase portion of rat MFP-1 has been determined at 1.9 Å resolution [PMID 16330050]. The MFP-1 A domain (residues 1-190) contains the hydratase and the isomerase activities. The B domain (residues 191-280) links the A domain to the dehydrogenase region which is contained in the C domain (residues 281-474) and the D domain (residues 480-583). The E domain (residues 584-722) has sequence similarity to the D domain, suggesting a partial gene duplication event [PMID 12106015]. The human cDNA has been cloned and characterized. It contains a SKL peroxisomal targeting signal at its C-terminus. It showed 80% DNA sequence homology with the corresponding rat cDNA. Northern blot analysis showed highest mRNA levels in liver and kidney [PMID 8188243]. Expression of MFP-1 is regulated by peroxisome proliferator-activated receptor α [PMID 11139388]. Both MFP-1 and MFP-2 are also involved in the degradation of long-chain dicarboxylic acids (which are produced by ω-oxidation of monocarboxylic acids) [PMID 15060085]. Acetylated lysine residues were identified in MFP-1 and lysine acetylation was found to stimulate enoyl-CoA hydratase/3-hydroxyacyl-CoA dehydrogenase activity [PMID 20167786]. The native rat liver enzyme has been purified and characterized as a monomeric trifunctional enzyme. The Δ3,Δ2-enoyl-CoA isomerase activity is necessary for the oxidation of unsaturated fatty acids [PMID 2303409]. Earlier studies of the rat enzyme had characterized it as a bifunctional enzyme [PMID 6778855, 486181]. Gene knockout studies of mouse gene Ehhadh suggested that this gene is indispensable for production of medium-chain dicarboxylic acids [PMID 22534643].
   enzyme: 3,2-trans-enoyl-CoA isomerase, mitochondrial, encoded by ECI1; located in mitochondrion
4. H2O + a trans-2-enoyl-CoA <=> a (3S)-3-hydroxyacyl-CoA (EC 4.2.1.17; ENOYL-COA-HYDRAT-RXN)
   enzyme: Enoyl-CoA hydratase, mitochondrial, encoded by ECHS1; located in mitochondrion
   enzyme: Long chain 3-hydroxyacyl-CoA dehydrogenase, encoded by HADHA; located in mitochondrion
   enzyme: enoyl-CoA hydratase, encoded by EHHADH; located in peroxisome; evidence: experimental, PMID 20167786, 15060085. Note: The hydratase/dehydrogenase activity was assayed for the recombinant [PMID 15060085] and native [PMID 20167786] human enzyme. The hydratase activity has also been demonstrated for the native [PMID 2303409] and recombinant [PMID 11914498] rat enzyme. Two multifunctional proteins (MFPs) are involved in the second and third steps of peroxisomal fatty acid β-oxidation. One is MFP-1 the product of gene HS03720, and the other is MFP-2 the product of gene HS05792. Both proteins have reversible 2E-enoyl-CoA (trans-2-enoyl-CoA) hydratase activity and 3-hydroxyacyl-CoA dehydrogenase activity, but the two enzymes differ in stereospecificity. The 2-enoyl-CoA hydratase activity of MFP-1 stereospecifically forms S-hydroxyacyl-CoA intermediates from trans-2-enoyl-CoAs, whereas the 2-enoyl-CoA hydratase activity of MFP-2 stereospecifically forms R-hydroxyacyl-CoA intermediates [PMID 22864515] (see pathway fatty acid β-oxidation VI (peroxisome)). MFP-1 also has an auxiliary activity, 3,2-trans-enoyl-CoA isomerase, that functions in the oxidation of unsaturated fatty acids [PMID 2303409] (see pathway fatty acid β-oxidation III (unsaturated, odd number)). MFP-2 has a role in the metabolism of α-methyl branched fatty acids such as pristanate and bile acid intermediates (reviewed in [PMID 20558530]). The crystal structure of the full-length rat enzyme has been determined at 2.8 Å resolution. It was shown to contain two active sites for its three catalytic activities. The N-terminal portion contains the active site for the hydratase and isomerase activities, and the C-terminal portion has the active site for the (3S)-hydroxyacyl-CoA dehydrogenase activity. The protein contains five domains designated A-E, with a flexible hinge near the end of the A domain. The two active sites are separated by a tunnel which may function in substrate channeling [PMID 20463028]. The structure of the dehydrogenase portion of rat MFP-1 has been determined at 1.9 Å resolution [PMID 16330050]. The MFP-1 A domain (residues 1-190) contains the hydratase and the isomerase activities. The B domain (residues 191-280) links the A domain to the dehydrogenase region which is contained in the C domain (residues 281-474) and the D domain (residues 480-583). The E domain (residues 584-722) has sequence similarity to the D domain, suggesting a partial gene duplication event [PMID 12106015]. The human cDNA has been cloned and characterized. It contains a SKL peroxisomal targeting signal at its C-terminus. It showed 80% DNA sequence homology with the corresponding rat cDNA. Northern blot analysis showed highest mRNA levels in liver and kidney [PMID 8188243]. Expression of MFP-1 is regulated by peroxisome proliferator-activated receptor α [PMID 11139388]. Both MFP-1 and MFP-2 are also involved in the degradation of long-chain dicarboxylic acids (which are produced by ω-oxidation of monocarboxylic acids) [PMID 15060085]. Acetylated lysine residues were identified in MFP-1 and lysine acetylation was found to stimulate enoyl-CoA hydratase/3-hydroxyacyl-CoA dehydrogenase activity [PMID 20167786]. The native rat liver enzyme has been purified and characterized as a monomeric trifunctional enzyme. The Δ3,Δ2-enoyl-CoA isomerase activity is necessary for the oxidation of unsaturated fatty acids [PMID 2303409]. Earlier studies of the rat enzyme had characterized it as a bifunctional enzyme [PMID 6778855, 486181]. Gene knockout studies of mouse gene Ehhadh suggested that this gene is indispensable for production of medium-chain dicarboxylic acids [PMID 22534643].
   follows step 2
5. a (3R)-3-hydroxyacyl-CoA <=> a (3S)-3-hydroxyacyl-CoA (EC 5.1.2.3; OHBUTYRYL-COA-EPIM-RXN)
   no enzyme is linked to this step in the database
6. a (3S)-3-hydroxyacyl-CoA + NAD+ <=> a 3-oxoacyl-CoA + H+ + NADH (EC 1.1.1.35; OHACYL-COA-DEHYDROG-RXN)
   enzyme: Hydroxyacyl-coenzyme A dehydrogenase, mitochondrial, encoded by HADH; located in mitochondrion
   enzyme: 3-hydroxyacyl-CoA dehydrogenase type-2, encoded by HSD17B10; located in plasma membrane
   enzyme: 3S-hydroxyacyl-CoA dehydrogenase, encoded by EHHADH; located in peroxisome; evidence: experimental, PMID 20167786, 15060085. Note: The hydratase/dehydrogenase activity was assayed for the recombinant [PMID 15060085] and native [PMID 20167786] human enzyme. The dehydrogenase activity has also been demonstrated for the native [PMID 2303409] and recombinant [PMID 11914498] rat enzyme. Two multifunctional proteins (MFPs) are involved in the second and third steps of peroxisomal fatty acid β-oxidation. One is MFP-1 the product of gene HS03720, and the other is MFP-2 the product of gene HS05792. Both proteins have reversible 2E-enoyl-CoA (trans-2-enoyl-CoA) hydratase activity and 3-hydroxyacyl-CoA dehydrogenase activity, but the two enzymes differ in stereospecificity. The 2-enoyl-CoA hydratase activity of MFP-1 stereospecifically forms S-hydroxyacyl-CoA intermediates from trans-2-enoyl-CoAs, whereas the 2-enoyl-CoA hydratase activity of MFP-2 stereospecifically forms R-hydroxyacyl-CoA intermediates [PMID 22864515] (see pathway fatty acid β-oxidation VI (peroxisome)). MFP-1 also has an auxiliary activity, 3,2-trans-enoyl-CoA isomerase, that functions in the oxidation of unsaturated fatty acids [PMID 2303409] (see pathway fatty acid β-oxidation III (unsaturated, odd number)). MFP-2 has a role in the metabolism of α-methyl branched fatty acids such as pristanate and bile acid intermediates (reviewed in [PMID 20558530]). The crystal structure of the full-length rat enzyme has been determined at 2.8 Å resolution. It was shown to contain two active sites for its three catalytic activities. The N-terminal portion contains the active site for the hydratase and isomerase activities, and the C-terminal portion has the active site for the (3S)-hydroxyacyl-CoA dehydrogenase activity. The protein contains five domains designated A-E, with a flexible hinge near the end of the A domain. The two active sites are separated by a tunnel which may function in substrate channeling [PMID 20463028]. The structure of the dehydrogenase portion of rat MFP-1 has been determined at 1.9 Å resolution [PMID 16330050]. The MFP-1 A domain (residues 1-190) contains the hydratase and the isomerase activities. The B domain (residues 191-280) links the A domain to the dehydrogenase region which is contained in the C domain (residues 281-474) and the D domain (residues 480-583). The E domain (residues 584-722) has sequence similarity to the D domain, suggesting a partial gene duplication event [PMID 12106015]. The human cDNA has been cloned and characterized. It contains a SKL peroxisomal targeting signal at its C-terminus. It showed 80% DNA sequence homology with the corresponding rat cDNA. Northern blot analysis showed highest mRNA levels in liver and kidney [PMID 8188243]. Expression of MFP-1 is regulated by peroxisome proliferator-activated receptor α [PMID 11139388]. Both MFP-1 and MFP-2 are also involved in the degradation of long-chain dicarboxylic acids (which are produced by ω-oxidation of monocarboxylic acids) [PMID 15060085]. Acetylated lysine residues were identified in MFP-1 and lysine acetylation was found to stimulate enoyl-CoA hydratase/3-hydroxyacyl-CoA dehydrogenase activity [PMID 20167786]. The native rat liver enzyme has been purified and characterized as a monomeric trifunctional enzyme. The Δ3,Δ2-enoyl-CoA isomerase activity is necessary for the oxidation of unsaturated fatty acids [PMID 2303409]. Earlier studies of the rat enzyme had characterized it as a bifunctional enzyme [PMID 6778855, 486181]. Gene knockout studies of mouse gene Ehhadh suggested that this gene is indispensable for production of medium-chain dicarboxylic acids [PMID 22534643].
   follows step 4
7. a 3-oxoacyl-CoA + coenzyme A <=> a 2,3,4-saturated fatty acyl CoA + acetyl-CoA (EC 2.3.1.16; KETOACYLCOATHIOL-RXN)
   enzyme: 3-ketoacyl-CoA thiolase, encoded by ACAA2; evidence: experimental, PMID 18371312. Note: General Background Thiolases are ubiquitous and important enzymes. They function in both degradative and synthetic pathways. The degradative thiolases have a broad chain length specificity and are also termed 3-ketoacyl-CoA thiolases (EC 2.3.1.16), while the synthetic thiolases (EC 2.3.1.9), which can use only short chain fatty acyl-CoA molecules (maximally up to C4), are also known as acetoacetyl-CoA thiolases [PMID 17371050]. Some thiolases are dimers, but most thiolases are tetramers [PMID 16356722]. Mammalian tissues have at least four types of thiolases, which are found in different intracellular locations. cytosolic acetyl-CoA acetyltransferase catalyzes the formation of acetoacetyl-CoA, which is required for cholesterol biosynthesis (see mevalonate pathway I) [PMID 4156910]. Two types of mitochondrial thiolases have been identified: One is a broad-specificity mitochondrial 3-ketoacyl-CoA thiolase (EC 2.3.1.16) which is active towards short-, medium and long-chain fatty acyl-CoA, and catalyzes the last step of fatty acids β-oxidation (see fatty acid β-oxidation I). The other is a mitochondrial acetyl-CoA acetyltransferase, which seems to function in both ketone body and isoleucine metabolism [PMID 8487503]. The fourth enzyme is a peroxisomal 3-ketoacyl-CoA thiolase. Peroxisomes have their own discrete β-oxidation system [PMID 8993538, 627552]. About This Enyme The cDNA of human mitochondrial 3-oxoacyl-CoA thiolase was isolated and sequenced [PMID 8241273]. Northern blot analysis revealed a single mRNA species of 1.6 kb in the human liver, fibroblasts and intercostal muscle. A recombinant version of the human enzyme has been purified as a 6His-protein, and used to show that the protein inteacts with the BNIP3 protein [PMID 18371312]. The enzymes from pig has also been purified [PMID 44310] and the enzyme from rat has been studied [PMID 11879205].
   enzyme: 3-ketoacyl-CoA thiolase, encoded by SCP2; located in peroxisome; evidence: experimental, PMID 10706581. Note: Enzymatic activity was assayed in cultured human skin fibroblast homogenates [PMID 10706581]. Gene SCP2 (sterol carrier protein 2) encodes proteins involved in both intracellular lipid circulation and lipid metabolism. Multiple transcripts arise from two separate promoter regions. The transcripts are translated into a 58 kDa SCP-x polypeptide and a 15 kDa pro-SCP-2 polypeptide. Posttranslational proteolysis of the 58 kDa SCP-x polypeptide within peroxisomes produces a N-terminal 46 kDa polypeptide (thiolase domain) and a C-terminal 13 kDa polypeptide (SCP-2 domain) that contains a C-terminal peroxisome targeting signal type 1. Proteolysis of the 15 kDa pro-SCP-2 polypeptide can also produce the 13 kDa SCP-2 polypeptide. The 58 kDa SCP-x polypeptide and its 46 kDa proteolytic product have 3-ketoacyl-CoA thiolase activity. SCP-x is one of two 3-ketoacyl-CoA thiolases that catalyze the last step of peroxisomal β-oxidation. The other 3-ketoacyl-CoA thiolase is the product of gene ACAA1 which can only utilize straight chain substrates. However the 3-ketoacyl-CoA thiolase activity of SCP-x can utilize both straight chain and branched-chain substrates (such as 3-ketopristanoyl-CoA and bile acid intermediates). SCP-x also participates in bile acid biosynthesis ([PMID 1703300, 1718316, 8004106, 7698762, 10706581] and reviewed in [PMID 11591437]). The human SCP-x/SCP-2 mRNA has been found in liver, fibroblasts and placenta. However, the 58 kDa SCP-x polypeptide and its 46 kDa derivative are located almost exclusively in peroxisomes ([PMID 1703300, 1718316, 10706581] and reviewed in [PMID 11591437, 11915938, 20558530]). A patient with a deficiency of SCPx has been described. The patient's plasma contained an accumulation of pristanate, and abnormal bile acid glucuronides were present in urine. The patient showed leukoencephalopathy with dystonia and motor neuropathy [PMID 16685654]. The lipid transfer function of human SCP-2 have been studied using various biophysical methods [PMID 17566986, 12356316]. The NMR structure of SCP-2 has been determined [PMID 10623549] and its crystal structure has been determined in complex with the Pex5p receptor at 2.3 Å resolution [PMID 17157249]. Earlier work with rat SCP-x and SCP-2 provided extensive biochemical characterization of their enzymatic and carrier protein activities, respectively [PMID 8063752, 9325339, 9245689, 9686381].
   enzyme: 3-ketoacyl-CoA thiolase, encoded by HADHB; located in mitochondrion
   enzyme: 3-ketoacyl-CoA thiolase, encoded by ACAA1; evidence: experimental, PMID 6766863, 11330072. Note: The purified rat liver enzyme was assayed using 3-oxooctanoyl-CoA as substrate [PMID 6766863]. General Background Thiolases are ubiquitous and important enzymes. They function in both degradative and synthetic pathways. The degradative thiolases have a broad chain length specificity and are also termed 3-ketoacyl-CoA thiolases (EC 2.3.1.16), while the synthetic thiolases (EC 2.3.1.9), which can use only short chain fatty acyl-CoA molecules (maximally up to C4), are also known as acetoacetyl-CoA thiolases [PMID 17371050]. Some thiolases are dimers, but most thiolases are tetramers [PMID 16356722]. Mammalian tissues have at least four types of thiolases, which are found in different intracellular locations. cytosolic acetyl-CoA acetyltransferase catalyzes the formation of acetoacetyl-CoA, which is required for cholesterol biosynthesis (see mevalonate pathway I) [PMID 4156910]. Two types of mitochondrial thiolases have been identified: One is a broad-specificity mitochondrial 3-ketoacyl-CoA thiolase (EC 2.3.1.16) which is active towards short-, medium and long-chain fatty acyl-CoA, and catalyzes the last step of fatty acids β-oxidation (see fatty acid β-oxidation I). The other is a mitochondrial acetyl-CoA acetyltransferase, which seems to function in both ketone body and isoleucine metabolism [PMID 8487503]. The fourth enzyme is a peroxisomal 3-ketoacyl-CoA thiolase. Peroxisomes have their own discrete β-oxidation system [PMID 8993538, 627552]. About This Enyme The HS00752 gene encodes an enzyme operative in the β-oxidation system of peroxisomes [PMID 8993538, 11330072]. The human gene has been sequenced several times [PMID 3194209, 2726492, 1679347], but most of the research has been conducted with the mouse [PMID 19772884, 21352884, 15043762] and rat [PMID 6766863, 2307679] enzymes. The rat enzyme has been localized to peroxisomes [PMID 6766863, 15033994]. The crystal structure of the human enzyme has been determined at 2.55 Å resolution (see the PDB link), but a paper has not yet been published. Reviewed in [PMID 17028011, 20558530]. Deficiency of this enzyme leads to pseudo-Zellweger syndrome [PMID 11031991, 11992265].

Genes (19): ACSL1, SLC27A2, ACSBG1, ACSL4, ACSL6, ACSL3, ACSL5, ACSBG2, ECI2, EHHADH, ECI1, ECHS1, HADHA, HADH, HSD17B10, ACAA2, SCP2, HADHB, ACAA1
